S-(4-hydroxy-1-methylpentanyl)-L-cysteine (cpd35615) in ModelSEED biochemistry

formula C8H17NO3S, charge 0, mass 207.287; SMILES CC(C)(CCO)SC[C@H]([NH3+])C(=O)[O-]; InChIKey IFERABFGYYJODC-LURJTMIESA-N

Synonyms: felinine

MetaCyc CPD-21113

Formed in:
- H2O + 3-methylbutanol-cysteinylglycine <=> Glycine + S-(4-hydroxy-1-methylpentanyl)-L-cysteine (rxn42473)
Consumed in:
- S-(4-hydroxy-1-methylpentanyl)-L-cysteine <=> Dehydroalanine + 3-mercapto-3-methyl-1-butanol (rxn41310)
- Acetyl-CoA + S-(4-hydroxy-1-methylpentanyl)-L-cysteine <=> CoA + H+ + 3-methylbutanol-N-acetyl-L-cysteine (rxn42919)
- H2O + S-(4-hydroxy-1-methylpentanyl)-L-cysteine <=> NH3 + Pyruvate + 3-mercapto-3-methyl-1-butanol (rxn43955)